Caption: Metabolic distribution of reducing power [H] in B. subtilis mutants. The arrows represent the delivery of the [H] in NADH, and the dashed arrows represent the creation of the [H]. The acetoin synthesis and breakdown pathway are indicated in the oval frame. Overexpressed genes are underlined. Disrupted pathway steps ar indicated by broken arrows
Paper: Metabolic engineering of Bacillus subtilis for chiral pure meso-2,3-butanediol production. Jing Fu, et al. Biotechnol Biofuels. 2016;9:90. PMC4837526, F3
Pathway figure: Metabolic distribution of reducing power [H] in B
